Advancements in prevention and intervention of sensorineural hearing loss
Advancements in prevention and intervention of sensorineural hearing loss. Hongmiao Ren, et al. Ther Adv Chronic Dis. 2022;13:20406223221104987. PMC9243368, F1

The role of Notch and Wnt signaling pathways on Atoh1-mediated hair cell differentiation and proliferation. (a), Dll1 and JAG2 are both activators of the notch signal by binding to the DSL region of the two ligands. Then, the notch signal is cleaved into three pieces by γ-secretase, and one piece of notch signal called Notch intracellular domain (ICD) is released into the intramembrane. Presenilin is the catalytic center of metalloprotease. (b), The Notch ICD translocates to the nucleus, where it interacts with CSL (C-promoter-binding factor). The binding of the Notch ICD and the recruitment of the co-activator protein Mastermind convert CSL from a transcriptional repressor to an activator, which results in the inhibition of hair cell death. Wnts binds to the cell surface receptors encoded by the Frizzled gene family, which in turn activates Dsh. The precise role of Dsh activation may turn off the expression of GSK3β and lead to the accumulation of β-catenin, which binds to T-cell factor and recruits other proteins to drive Atoh1-mediated hair cell death. Thus, it is necessary to promote the Wnt signaling pathway and inhibit the Notch signaling pathway to promote Atoh1-mediated hair cell differentiation or proliferation.

Automatic matches of the figure's words to Homo sapiens gene names (unchecked): JAG2, HES1, HES5, ATOH1, GSK3B, CTNNB1
Automatic matches of the figure's words to Mus musculus gene names (unchecked): Jag2, Hes1, Hes5, Csl, Atoh1, Gsk3b, Ctnnb1
